Drug: Vonoprazan, amoxicillin and clarithromycin
KEGG drug D10775
Also called: Vonosap (TN); Voquenza (TN)

## Properties
  Component: Vonoprazan fumarate, (Amoxicillin hydrate | Amoxicillin), Clarithromycin

## Efficacy
  Antibacterial

## Diseases
  Helicobacter pylori infection

## Metabolism
  Enzyme: CYP3A4; CYP2B6, CYP2C19, CYP2D6

## Interactions
  CYP inhibition: CYP3A4
  Transporter inhibition: ABCB1

## Class
  Metabolizing enzyme substrate
  DG02919  CYP2B6 substrate
  DG01639  CYP2C19 substrate
  DG01644  CYP2D6 substrate
  DG01633  CYP3A/CYP3A4 substrate
  DG02913  CYP3A4 substrate
  Metabolizing enzyme inhibitor
  DG02852  CYP3A/CYP3A4 inhibitor
  DG01522  CYP3A4 inhibitor
  Transporter inhibitor
  DG01622  ABCB1 inhibitor

## Classification
  Anatomical Therapeutic Chemical (ATC) classification > A ALIMENTARY TRACT AND METABOLISM > A02 DRUGS FOR ACID RELATED DISORDERS > A02B DRUGS FOR PEPTIC ULCER AND GASTRO-OESOPHAGEAL REFLUX DISEASE (GORD) > A02BD Combinations for eradication of Helicobacter pylori > A02BD14 Vonoprazan, amoxicillin and clarithromycin
  USP drug classification > Gastrointestinal Agents > Gastrointestinal Agents, Other > Amoxicillin/ Clarithromycin/ Vonoprazan
  Therapeutic category of drugs in Japan > 6  Agents against pathologic organisms and parasites > 61  Antibiotics > 619  Miscellaneous > 6199  Miscellaneous
  Drug groups > Metabolizing enzyme substrate > DG02919  CYP2B6 substrate
  Drug groups > Metabolizing enzyme substrate > DG01639  CYP2C19 substrate
  Drug groups > Metabolizing enzyme substrate > DG01644  CYP2D6 substrate
  Drug groups > Metabolizing enzyme substrate > DG01633  CYP3A/CYP3A4 substrate > DG02913  CYP3A4 substrate
  Drug groups > Metabolizing enzyme inhibitor > DG02852  CYP3A/CYP3A4 inhibitor > DG01522  CYP3A4 inhibitor
  Drug groups > Transporter inhibitor > DG01622  ABCB1 inhibitor
  Antimicrobials > Antibacterials > Cell wall biosynthesis inhibitor, beta-lactam > Combination for eradication of H. pylori
  New drug approvals in the USA [br08319.html] > New molecular entities and new therapeutic biological products
  Drug metabolizing enzymes and transporters [br08309.html] > Drug metabolizing enzymes
  Drug metabolizing enzymes and transporters [br08309.html] > Drug transporters

## Comment
  Vonoprazan is metabolized by CYP3A4 with some contribution from CYP2B6, CYP2C19 and CYP2D6.
  Clarithromycin is an inhibitor and a substrate of CYP3A4, and it is an inhibitor of P-gp.
  Therapeutic category: 6199
  ATC code: A02BD14
  Product: D10775<JP>

## Cross-references
  PubChem: 313046633
